Organism: Homo sapiens

Regulation collected from pathway and interaction resources:
1. CRYAB (Alpha-crystallin B chain) activates [this gene product] [HINT, HPRD, IntAct, Lit-BM-17, SIGNOR, SPIKE; PMID 11700327, 12601044, 20621668]
2. HSF4 (Heat shock factor protein 4) induces transcription of [this gene product] [ExTRI, NTNU.Curated, TRRUST, DoRothEA confidence D; PMID 19250318]
3. Binding partners, no direction known: CRYAA [HINT, HPRD, IntAct, Lit-BM-17, SPIKE; PMID 11700327, 12601044, 15322286]; CRYBB2 [HINT, HPRD, IntAct, Lit-BM-17, SPIKE; PMID 11700327, 12601044]; [this gene product] [HINT, HPRD, Lit-BM-17; PMID 11700327, 12601044]; HSPB1 [HINT, HPRD; PMID 11700327, 12601044]

Intercellular roles and location: intracellular

Target: CRYGC
Identifier: P07315
Protein name: Gamma-crystallin C